Regulated entity: HERPUD1
Type: protein
Organism: Homo sapiens
Identifier: Q15011
Protein name: Homocysteine-responsive endoplasmic reticulum-resident ubiquitin-like domain member 1 protein

Curated causal relations that act on it:
1. Unfolded_Proteins (stimulus) increases the expression of HERPUD1 (indirect).
  Evidence (PMID 10922362; Homo sapiens): We demonstrate a new target gene for upr-induced transcription, herp.
2. SYVN1 (E3 ubiquitin-protein ligase synoviolin) up-regulates the activity of HERPUD1 by binding.
  Evidence (PMID 28827405; Homo sapiens, HEK-293 cell): FAM8A1 enhances binding of Herp to Hrd1, an interaction that is required for ERAD. Our findings support a model of Hrd1 complex formation, where the Hrd1 cytoplasmic domain and FAM8A1 have a central role in the assembly and activity of this ERAD machinery. A conserved Hrd1 cytoplasmic domain interacts with FAM8A1 and Herp
3. CREB3 (Cyclic AMP-responsive element-binding protein 3) increases the expression of HERPUD1 by transcriptional regulation (indirect).
  Evidence (PMID 16940180; Homo sapiens): Luman/creb3 induces transcription of the endoplasmic reticulum (er) stress response protein herp through an er stress response element.
4. CREBRF (CREB3 regulatory factor) increases the expression of HERPUD1 by transcriptional regulation.
  Evidence (PMID 16940180; Homo sapiens, HEK-293 cell): Luman/CREB3 induces transcription of the endoplasmic reticulum (ER) stress response protein Herp through an ER stress response element.
5. SH3RF1 (E3 ubiquitin-protein ligase SH3RF1) up-regulates the activity of HERPUD1 by ubiquitination.
  Evidence (PMID 20976103; Homo sapiens): Upon TG induced ER calcium store depletion, POSH promotes Herp lys-63-linked polyubiquitination, which in turn promotes the redistribution of Herp to the ER . Upon thapsigargin-induced endoplasmic reticulum calcium store depletion, POSH promotes Herp lys-63-linked polyubiquitination, which in turn promotes the redistribution of Herp to the endoplasmic reticulum .